Organism: Staphylococcus aureus (strain bovine RF122 / ET3-1)

Regulator: Arginine repressor, gene argR (SAB1393c), UniProt Q2YYC1
  Location: Cytoplasm
  Function: Regulates arginine biosynthesis genes.

Sub-pathway: N(2)-acetyl-L-ornithine from L-glutamate
Step 2 of 4: Acetylglutamate kinase, gene argB (SAB0122c), UniProt Q2YUZ7, EC 2.7.2.8
  N-acetyl-L-glutamate + ATP = N-acetyl-L-glutamyl 5-phosphate + ADP [RHEA:14629]
  Location: Cytoplasm
  Evidence for the pathway: by sequence model

Sub-pathway: carbamoyl phosphate from bicarbonate
Step 1 of 1: Carbamoyl phosphate synthase large chain, gene carB (SAB1067), UniProt Q2YXG5, EC 6.3.4.16, 6.3.5.5
  hydrogencarbonate + L-glutamine + 2 ATP + H2O = carbamoyl phosphate + L-glutamate + 2 ADP + phosphate + 2 H(+) [RHEA:18633]
  hydrogencarbonate + NH4(+) + 2 ATP = carbamoyl phosphate + 2 ADP + phosphate + 2 H(+) [RHEA:18029]
  Cofactors: Mg(2+), Mn(2+)
  Function: Large subunit of the glutamine-dependent carbamoyl phosphate synthetase (CPSase). CPSase catalyzes the formation of carbamoyl phosphate from the ammonia moiety of glutamine, carbonate, and phosphate donated by ATP, constituting the first step of 2 biosynthetic pathways, one leading to arginine and/or urea and the other to pyrimidine nucleotides. The large subunit (synthetase) binds the substrates ammonia (free or transferred from glutamine from the small subunit), hydrogencarbonate and ATP and carries out an ATP-coupled ligase reaction, activating hydrogencarbonate by forming carboxy phosphate which reacts with ammonia to form carbamoyl phosphate.
  Evidence for the pathway: by sequence model

Sub-pathway: L-arginine from L-ornithine and carbamoyl phosphate
Step 2 of 3: Argininosuccinate synthase, gene argG (SAB0829c), UniProt Q2YWS4, EC 6.3.4.5
  L-citrulline + L-aspartate + ATP = 2-(N(omega)-L-arginino)succinate + AMP + diphosphate + H(+) [RHEA:10932]
  Location: Cytoplasm
  Evidence for the pathway: by sequence model
Step 3 of 3: Argininosuccinate lyase, gene argH (SAB0828c), UniProt Q2YWS5, EC 4.3.2.1
  2-(N(omega)-L-arginino)succinate = fumarate + L-arginine [RHEA:24020]
  Location: Cytoplasm
  Evidence for the pathway: by sequence model

Pathway: L-arginine biosynthesis (amino-acid biosynthesis) in Staphylococcus aureus (strain bovine RF122 / ET3-1).
